Ligand: Gja3
Organism: Mus musculus
Protein name: Gap junction alpha-3 protein

Receptors in cell-cell communication lists:
1. Gja3 (Gap junction alpha-3 protein): listed by CellChatDB v2, NeuronChatDB; GAP signalling; cell-cell contact; Gap-junction-protein; PMID 32532966, 15094344
2. Gja1 (Gap junction alpha-1 protein): listed by CellChatDB v2; GAP signalling; cell-cell contact; PMID 32532966, 15094344
3. Gja5 (Gap junction alpha-5 protein): listed by CellChatDB v2; GAP signalling; cell-cell contact; PMID 32532966, 15094344
4. Gja6 (Gap junction alpha-6 protein): listed by CellChatDB v2; GAP signalling; cell-cell contact; PMID 32532966, 15094344
5. Gjc1 (Gap junction gamma-1 protein): listed by CellChatDB v2; GAP signalling; cell-cell contact; PMID 32532966, 15094344